Organism: Saccharomyces cerevisiae S288C
Source: CYC2008 curated catalogue

Subunits:
- SUP35
- SUP45

Method: Two-hybrid,Reconstituted Complex
References: PMID 7556078

Complex: translation release factor complex